EC 1.14.14.182: taxoid 7beta-hydroxylase (BRENDA)
Reaction: 2alpha-hydroxytaxusin + + O2 = 2alpha,7beta-dihydroxytaxusin + + H2O
Class: Oxidoreductases > Acting on paired donors, with incorporation or reduction of molecular oxygen > With reduced flavin or flavoprotein as one donor, and incorporation of one atom of oxygen into the other donor
Synonyms: EC 1.14.13.147, T7H, taxoid 7beta-hydroxylase
MetaCyc pathways: 2alpha,7beta-dihydroxylation of taxusin

Protein:
- Taxus cuspidata [Chau 2004a]
- T7BOH (Q6JTJ0); Taxus cuspidata [Kaspera 2006, Chau 2004b]

Natural substrates and products:
- 2alpha-hydroxytaxusin + [reduced NADPH-hemoprotein reductase] + O2 -> 2alpha,7beta-dihydroxytaxusin + [oxidized NADPH-hemoprotein reductase] + H2O; Taxus cuspidata [Chau 2004b]
- taxusin + [reduced NADPH-hemoprotein reductase] + O2 -> 7beta-hydroxytaxusin + [oxidized NADPH-hemoprotein reductase] + H2O; Taxus cuspidata [Chau 2004b]
- taxusin + O2 + NADPH + H+ -> 7beta-hydroxytaxusin + NADP+ + H2O; Taxus cuspidata [Kaspera 2006]

Substrates and products:
- (+)-taxusin + O2 + NADPH + H+ -> 7beta-hydroxytaxusin + NADP+ + H2O (i.e. taxadien-5alpha,9alpha,10beta,13alpha-tetraol tetraacetate); Taxus cuspidata [Chau 2004a]

Cofactors:
- cytochrome P450; Taxus cuspidata [Chau 2004a, Kaspera 2006, Chau 2004b]
- NADPH; Taxus cuspidata [Chau 2004a, Kaspera 2006]

KM:
- 0.0076 mM for (+)-taxusin (pH 7.5, temperature not specified in the publication); Taxus cuspidata [Chau 2004a]

Function:
- physiological function (taxusin is hydroxylated by both taxoid 7beta-hydroxylase and taxoid 2alpha-hydroxylase, and both enzymes are capable of the reciprocal conversion of their respective pentaol tetraacetate products to the hexaol tetraacetate); Taxus cuspidata [Chau 2004b]

Localisation:
- microsome; Taxus cuspidata [Chau 2004a]

Source tissue:
- P-93AF cell; Taxus cuspidata [Chau 2004a]

pH optimum:
- 7.5; Taxus cuspidata [Chau 2004a]

Stability:
- taxhydroxylase activity is slightly higher in HEPES than in Tris-HCl, however, hydrolytic activity (enzymatic deacylation of both substrate and product) is also more prominent in HEPES7; Taxus cuspidata [Chau 2004a]

Cloning:
- expressed in a Spodoptera fugiperda-baculovirus-based expression system; Taxus cuspidata [Chau 2004a]

Names used:
- T7H; Taxus cuspidata [Chau 2004a]
- taxoid 7beta-hydroxylase; Taxus cuspidata [Chau 2004a, Kaspera 2006]

References:
[Chau 2004a] Chau, M.; Jennewein, S.; Walker, K.; Croteau, R. Taxol biosynthesis: Molecular cloning and characterization of a cytochrome P450 taxoid 7beta-hydroxylase (2004), Chem. Biol., 11, 663-672.
[Kaspera 2006] Kaspera, R.; Croteau, R.; Phytochem. Rev. 5, 433-444 (2006) Cytochrome P450 oxygenases of Taxol biosynthesis
[Chau 2004b] Chau, M.; Croteau, R. Molecular cloning and characterization of a cytochrome P450 taxoid 2alpha-hydroxylase involved in Taxol biosynthesis (2004), Arch. Biochem. Biophys., 427, 48-57 .